nuf2 (ZFIN:ZDB-GENE-040426-1121)
Organism: Danio rerio
Type: Gene Ontology causal activity model

Annotated activities:
- nuf2 acts causally upstream of or within heart development [mutant phenotype: PMID 19652097]